# TAL1 (TAL bHLH transcription factor 1, erythroid differentiation factor)

Organism: Homo sapiens
Source: TRRUST v2
Content: regulatory links found by sentence-based text mining and checked by hand

Activated targets (4):
- ERG (ETS transcription factor ERG): PMID 21536859
- MYB (MYB proto-oncogene, transcription factor): PMID 22897851
- MYCN (MYCN proto-oncogene, bHLH transcription factor): PMID 24334727
- ALDH1A2 (aldehyde dehydrogenase 1 family member A2): PMID 9819382

Repressed targets (2):
- NFKB1 (nuclear factor kappa B subunit 1): PMID 16778171
- CD34 (CD34 molecule): PMID 14715640

Targets, direction not stated (4):
- ANGPT2 (angiopoietin 2): PMID 22792348
- TERT (telomerase reverse transcriptase): PMID 19587703
- KRT7 (keratin 7): PMID 20140202
- EPOR (erythropoietin receptor): PMID 22982397
